# GLRB
Organism: Homo sapiens

Complexes listed under this subunit:
Glycine receptor complex, GLRA3-GLRB: GLRA3 x4, GLRB [ComplexPortal, PDB; PMID 14755292, 36016557, 35526563; PDB:9boy, PDB:9boz, PDB:9bp7, PDB:9bp0]
Glycine receptor complex, GLRA2-GLRB: GLRA2 x4, GLRB [ComplexPortal, PDB; PMID 14755292, 36016557, 35526563; PDB:5bkf, PDB:7l31, PDB:5bkg, PDB:7kuy]
Glycine receptor (GLRA11, GLRB): GLRA1 x4, GLRB [CORUM, CellChatDB, CellPhoneDB, ComplexPortal, PDB; PMID 36016557, 14755292, 22973015, 35526563; PDB:8dn5, PDB:8dn4, PDB:8dn2]